Organism: Homo sapiens
Type: enzyme
General function: Involved in acetyltransferase activity
Domains: Acetyltransf_2 (PF00797)

## Reactions
Acetyl-CoA+an arylamine = Coenzyme A+an N-acetylarylamine (experimental data)
Paraxanthine = 5-Acetylamino-6-formylamino-3-methyluracil (experimental data; R07940)
reaction R08036 (experimental data)
reaction R08248 (experimental data)
reaction R08250 (experimental data)

## Associated metabolites
3-Aminosalicylic acid

## Gene Ontology
Function: acetyltransferase activity; acyltransferase activity; transferase activity, transferring acyl groups other than amino-acyl groups; transferase activity, transferring acyl groups; transferase activity; catalytic activity
Process: metabolic process

## References
PMID 18304320

Protein: Arylamine N-acetyltransferase 2 (gene NAT2, UniProt A9X868, HMDBP11513, locus 8p22)